# cellodextrin phosphorylase
EC 2.4.1.49
Class: Transferases > Glycosyltransferases > Hexosyltransferases
Systematic name: (1->4)-beta-D-glucan:phosphate alpha-D-glucosyltransferase
Also called: beta-1,4-oligoglucan:orthophosphate glucosyltransferase; 1,4-beta-D-oligo-D-glucan:phosphate alpha-D-glucosyltransferase

Reaction:
[(1->4)-beta-D-glucosyl]n + phosphate = [(1->4)-beta-D-glucosyl]n-1 + alpha-D-glucose 1-phosphate

Reactions in KEGG:
1,4-beta-D-Glucan(n) + Orthophosphate <=> 1,4-beta-D-Glucan(n-1) + D-Glucose 1-phosphate (R06022)
Cellulose + Orthophosphate <=> Cellulose + D-Glucose 1-phosphate (R02888)

Substrates:
[(1->4)-beta-D-glucosyl]n; phosphate

Products:
[(1->4)-beta-D-glucosyl]n-1; alpha-D-glucose 1-phosphate

History:
EC 2.4.1.49 created 1972

References:
Sheth K and Alexander JK. Purification and properties of beta-1,4-oligoglucan:orthophosphate glucosyltransferase from Clostridium thermocellum. J Biol Chem 244:457-64 (1969) PMID:5773308
